UDP-N-acetyl-alpha-D-glucosamine biosynthesis in Bifidobacterium longum subsp. infantis (strain ATCC 15697 / DSM 20088 / JCM 1222 / NCTC 11817 / S12)

Class: Nucleotide-sugar biosynthesis

Sub-pathway: N-acetyl-alpha-D-glucosamine 1-phosphate from alpha-D-glucosamine 6-phosphate (route II)
Step 2 of 2: Bifunctional protein GlmU, gene glmU (Blon_1727), UniProt B7GSX2, EC 2.7.7.23, 2.3.1.157
  alpha-D-glucosamine 1-phosphate + acetyl-CoA = N-acetyl-alpha-D-glucosamine 1-phosphate + CoA + H(+) [RHEA:13725]
  N-acetyl-alpha-D-glucosamine 1-phosphate + UTP + H(+) = UDP-N-acetyl-alpha-D-glucosamine + diphosphate [RHEA:13509]
  Cofactors: Mg(2+)
  Location: Cytoplasm
  Evidence for the pathway: by sequence model

Sub-pathway: UDP-N-acetyl-alpha-D-glucosamine from N-acetyl-alpha-D-glucosamine 1-phosphate
Step 1 of 1: Bifunctional protein GlmU, gene glmU (Blon_1727), UniProt B7GSX2, EC 2.7.7.23, 2.3.1.157
  alpha-D-glucosamine 1-phosphate + acetyl-CoA = N-acetyl-alpha-D-glucosamine 1-phosphate + CoA + H(+) [RHEA:13725]
  N-acetyl-alpha-D-glucosamine 1-phosphate + UTP + H(+) = UDP-N-acetyl-alpha-D-glucosamine + diphosphate [RHEA:13509]
  Cofactors: Mg(2+)
  Location: Cytoplasm
  Function: Catalyzes the last two sequential reactions in the de novo biosynthetic pathway for UDP-N-acetylglucosamine (UDP-GlcNAc). The C-terminal domain catalyzes the transfer of acetyl group from acetyl coenzyme A to glucosamine-1-phosphate (GlcN-1-P) to produce N-acetylglucosamine-1-phosphate (GlcNAc-1-P), which is converted into UDP-GlcNAc by the transfer of uridine 5-monophosphate (from uridine 5-triphosphate), a reaction catalyzed by the N-terminal domain.
  Evidence for the pathway: by sequence model
